SB 203580 (part 2 of 3)
Mus musculus, Comparative Toxicogenomics Database, MeSH C093642

- SB 203580 inhibits the reaction [[1-methylanthracene co-treated with fluoranthene] results in increased expression of HSPA1B mRNA] (PMID 28329830)
- SB 203580 inhibits the reaction [2-chloroethyl ethyl sulfide results in increased expression of HSPB1 protein] (PMID 21457723)
- SB 203580 inhibits the reaction [[1-methylanthracene co-treated with fluoranthene] results in increased expression of IFI47 mRNA] (PMID 28329830)
- SB 203580 inhibits the reaction [[Polysaccharides co-treated with IFNG protein] results in increased expression of TNF protein] (PMID 23831309)
- SB 203580 inhibits the reaction [TGFB1 protein inhibits the reaction [1-Methyl-4-phenylpyridinium results in decreased expression of and results in decreased secretion of IGF1 protein]] (PMID 26254549)
- SB 203580 inhibits the reaction [Lipopolysaccharides results in increased activity of IKBKB protein] (PMID 16765938)
- SB 203580 inhibits the reaction [Folic Acid promotes the reaction [lipopolysaccharide, E coli O55-B5 results in increased secretion of IL10 protein]] (PMID 27738387)
- SB 203580 inhibits the reaction [Folic Acid results in increased secretion of IL10 protein] (PMID 27738387)
- SB 203580 inhibits the reaction [Fungal Polysaccharides results in increased secretion of IL10 protein] (PMID 28235615)
- SB 203580 inhibits the reaction [lipopolysaccharide, E coli O55-B5 results in increased secretion of IL10 protein] (PMID 27738387)
- SB 203580 inhibits the reaction [Lipopolysaccharides results in increased expression of IL10 mRNA] (PMID 21586572)
- SB 203580 inhibits the reaction [morroniside results in increased expression of IL10 mRNA] (PMID 34867417)
- SB 203580 inhibits the reaction [Lipopolysaccharides results in increased expression of IL12A mRNA] (PMID 11006016)
- SB 203580 inhibits the reaction [Lipopolysaccharides results in increased expression of IL12B mRNA] (PMID 11006016)
- SB 203580 inhibits the reaction [Lipopolysaccharides results in increased secretion of IL12B protein] (PMID 15778123)
- SB 203580 inhibits the reaction [Carbon Tetrachloride results in increased expression of IL1B protein] (PMID 26218279)
- SB 203580 inhibits the reaction [Fungal Polysaccharides results in increased expression of IL1B mRNA] (PMID 22687552)
- SB 203580 inhibits the reaction [IL1B protein results in increased expression of IL6 protein] (PMID 10704466)
- SB 203580 inhibits the reaction [Lipopolysaccharides results in increased expression of IL1B mRNA] (PMID 20712904)
- SB 203580 inhibits the reaction [TGFB1 protein inhibits the reaction [1-Methyl-4-phenylpyridinium results in increased expression of and results in increased secretion of IL1B protein]] (PMID 26254549)
- SB 203580 inhibits the reaction [[1-methylanthracene co-treated with fluoranthene] results in increased expression of IL6 mRNA] (PMID 28329830)
- SB 203580 inhibits the reaction [cobaltous chloride results in increased expression of IL6 protein] (PMID 22472292)
- SB 203580 inhibits the reaction [deoxynivalenol results in increased expression of IL6 mRNA] (PMID 16424113)
- SB 203580 inhibits the reaction [Dextran Sulfate results in increased expression of IL6 protein] (PMID 27920472)
- SB 203580 inhibits the reaction [Fungal Polysaccharides results in increased secretion of IL6 protein] (PMID 28235615)
- SB 203580 inhibits the reaction [Lipopolysaccharides results in increased expression of IL6 protein] (PMID 29906494)
- SB 203580 inhibits the reaction [Lipopolysaccharides results in increased secretion of IL6 protein] (PMID 1970628)
- SB 203580 inhibits the reaction [Particulate Matter promotes the reaction [Tobacco Smoke Pollution results in increased expression of IL6 mRNA]] (PMID 22178768)
- SB 203580 inhibits the reaction [Particulate Matter results in increased expression of IL6 mRNA] (PMID 19371610)
- SB 203580 inhibits the reaction [Tobacco Smoke Pollution promotes the reaction [Particulate Matter results in increased expression of IL6 mRNA]] (PMID 22178768)
- SB 203580 inhibits the reaction [Tobacco Smoke Pollution results in increased expression of IL6 mRNA] (PMID 22178768)
- SB 203580 inhibits the reaction [[trimethyltin chloride results in increased abundance of trimethyltin] which results in increased expression of IL6 mRNA] (PMID 30993381)
- SB 203580 inhibits the reaction [[1-methylanthracene co-treated with fluoranthene] results in increased expression of IRGM1 mRNA] (PMID 28329830)
- SB 203580 inhibits the reaction [TGFB1 protein inhibits the reaction [1-Methyl-4-phenylpyridinium results in increased expression of ITGAM protein]] (PMID 26254549)
- SB 203580 inhibits the reaction [icariin results in increased expression of JUN protein] (PMID 18423597)
- SB 203580 inhibits the reaction [sodium arsenite results in increased phosphorylation of JUN protein] (PMID 11035063)
- SB 203580 inhibits the reaction [[1-methylanthracene co-treated with fluoranthene] results in increased expression of KLF4 mRNA] (PMID 28329830)
- SB 203580 inhibits the reaction [[1-methylanthracene co-treated with fluoranthene] results in increased expression of KLF5 mRNA] (PMID 28329830)
- LEPR protein affects the susceptibility to SB 203580 (PMID 22933112)
- SB 203580 inhibits the reaction [[1-methylanthracene co-treated with fluoranthene] results in increased expression of LIF mRNA] (PMID 28329830)
- SB 203580 inhibits the reaction [2-chloroethyl ethyl sulfide results in increased expression of LTA4H mRNA] (PMID 20382172)
- SB 203580 inhibits the reaction [2-chloroethyl ethyl sulfide results in increased expression of LTC4S mRNA] (PMID 20382172)
- SB 203580 promotes the reaction [Anisomycin results in increased phosphorylation of MAPK1 protein] (PMID 9671412)
- SB 203580 promotes the reaction [PDGFB protein results in increased phosphorylation of MAPK1 protein] (PMID 9671412)
- SB 203580 promotes the reaction [sodium arsenite results in increased phosphorylation of MAPK1 protein] (PMID 9671412)
- SB 203580 promotes the reaction [Tetradecanoylphorbol Acetate results in increased phosphorylation of and results in increased activity of MAPK1 protein] (PMID 10993886)
- SB 203580 affects the reaction [MAPK14 protein affects the reaction [sodium arsenite results in increased activity of MAPKAPK2 protein]] (PMID 10704466)
- SB 203580 inhibits the reaction [1-dodecylsulfonyl-5N,6O-oxomethylidenenojirimycin results in increased phosphorylation of MAPK14 protein] (PMID 29191728)
- [SB 203580 results in decreased activity of MAPK14 protein] inhibits the reaction [[octanoic acid co-treated with Dexamethasone] results in increased expression of PPARG protein alternative form] (PMID 14984747)
- SB 203580 promotes the reaction [Tetradecanoylphorbol Acetate results in increased phosphorylation of and results in increased activity of MAPK3 protein] (PMID 10993886)
- SB 203580 inhibits the reaction [arsenite results in increased phosphorylation of MAPKAPK2 protein] (PMID 14511371)
- SB 203580 inhibits the reaction [Ethanol results in increased phosphorylation of MAPKAPK2 protein] (PMID 27270636)
- SB 203580 inhibits the reaction [Lipopolysaccharides results in increased activity of MAPKAPK2 protein] (PMID 16431125)
- SB 203580 inhibits the reaction [sodium arsenite results in increased activity of MAPKAPK2 protein] (PMID 10704466)
- SB 203580 inhibits the reaction [trovafloxacin results in increased phosphorylation of MAPKAPK2 protein] (PMID 24525298)
- SB 203580 inhibits the reaction [icariin affects the localization of MEF2C protein] (PMID 18423597)
- SB 203580 inhibits the reaction [icariin results in increased expression of MEF2C mRNA] (PMID 18423597)
- [SB 203580 co-treated with U 0126] inhibits the reaction [Lipopolysaccharides results in increased phosphorylation of MKNK1 protein] (PMID 16431125)
- SB 203580 inhibits the reaction [[1-methylanthracene co-treated with fluoranthene] results in increased expression of MMP13 mRNA] (PMID 28329830)
- SB 203580 inhibits the reaction [Leukotriene B4 results in increased expression of MMP9 protein] (PMID 19837106)
- SB 203580 inhibits the reaction [Leukotriene C4 results in increased expression of MMP9 protein] (PMID 19837106)
- SB 203580 inhibits the reaction [Leukotriene D4 results in increased expression of MMP9 protein] (PMID 19837106)
- SB 203580 inhibits the reaction [perfluorooctane sulfonic acid results in increased expression of MMP9 protein] (PMID 27818224)
- SB 203580 inhibits the reaction [arachidonyl-2-chloroethylamide results in increased activity of MPO protein] (PMID 32033504)
- SB 203580 inhibits the reaction [Dextran Sulfate results in increased activity of MPO protein] (PMID 27920472)
- SB 203580 promotes the reaction [Copper results in increased activity of MT1 promoter] (PMID 14576086)
- SB 203580 inhibits the reaction [[1-methylanthracene co-treated with fluoranthene] results in increased expression of MTMR10 mRNA] (PMID 28329830)
- SB 203580 inhibits the reaction [bakuchiol results in increased expression of MYOD1 protein] (PMID 26902638)
- SB 203580 inhibits the reaction [bakuchiol results in increased expression of MYOG protein] (PMID 26902638)
- SB 203580 affects the reaction [NFE2L2 protein affects the reaction [sodium arsenite affects the expression of NFATC1 protein]] (PMID 30742845)
- SB 203580 affects the reaction [sodium arsenite affects the expression of NFATC1 protein] (PMID 30742845)
- SB 203580 inhibits the reaction [2',4'-dihydroxy-6'-methoxy-3',5'-dimethylchalcone affects the localization of NFE2L2 protein] (PMID 31029725)
- SB 203580 inhibits the reaction [Arsenic Trioxide results in increased expression of NFE2L2 mRNA] (PMID 22488045)
- SB 203580 inhibits the reaction [farrerol affects the localization of NFE2L2 protein] (PMID 26111761)
- SB 203580 promotes the reaction [[Plant Extracts co-treated with Ethanol] results in increased expression of and affects the localization of NFE2L2 protein] (PMID 25449124)
- SB 203580 inhibits the reaction [Paraquat affects the localization of [NFKB1 protein binds to RELA protein]] (PMID 16919916)
- SB 203580 inhibits the reaction [Paraquat promotes the reaction [endotoxin, Escherichia coli affects the localization of [NFKB1 protein binds to RELA protein]]] (PMID 16919916)
- SB 203580 inhibits the reaction [icariin results in increased phosphorylation of and results in increased degradation of NFKBIA protein] (PMID 18423597)
- SB 203580 inhibits the reaction [TNF protein results in increased phosphorylation of NFKBIA protein] (PMID 23707484)
- 1-dodecylsulfonyl-5N,6O-oxomethylidenenojirimycin promotes the reaction [SB 203580 inhibits the reaction [Lipopolysaccharides results in increased expression of NOS2 protein]] (PMID 29191728)
- SB 203580 inhibits the reaction [Carbon Tetrachloride results in increased expression of NOS2 protein] (PMID 26218279)
- SB 203580 inhibits the reaction [Lipopolysaccharides results in increased expression of NOS2 mRNA] (PMID 14734799, 20712904, 22227475)
- SB 203580 inhibits the reaction [Lipopolysaccharides results in increased expression of NOS2 protein] (PMID 11518563, 14734799, 22227475)
- SB 203580 inhibits the reaction [[Lipopolysaccharides results in increased expression of NOS2 protein] which results in increased abundance of Nitric Oxide] (PMID 22227475)
- SB 203580 inhibits the reaction [[Lipopolysaccharides results in increased expression of NOS2 protein] which results in increased chemical synthesis of Nitric Oxide] (PMID 11518563)
- SB 203580 inhibits the reaction [lipoteichoic acid results in increased expression of NOS2 protein] (PMID 23500011)
- SB 203580 inhibits the reaction [Methoxychlor results in increased expression of NOS2 mRNA] (PMID 15979571)
- SB 203580 inhibits the reaction [S100B protein results in increased expression of NOS2 mRNA] (PMID 16376947)
- SB 203580 inhibits the reaction [S100B protein results in increased expression of NOS2 protein] (PMID 16376947)
- SB 203580 inhibits the reaction [TGFB1 protein inhibits the reaction [1-Methyl-4-phenylpyridinium results in increased expression of NOS2 protein]] (PMID 26254549)
- SB 203580 inhibits the reaction [[trimethyltin chloride results in increased abundance of trimethyltin] which results in increased expression of NOS2 mRNA] (PMID 30993381)
- SB 203580 inhibits the reaction [[1-methylanthracene co-treated with fluoranthene] results in increased expression of NQO1 mRNA] (PMID 28329830)
- SB 203580 inhibits the reaction [2',4'-dihydroxy-6'-methoxy-3',5'-dimethylchalcone results in increased expression of NQO1 mRNA] (PMID 31029725)
- SB 203580 promotes the reaction [Copper results in increased expression of NQO1 mRNA] (PMID 18752316)
- SB 203580 promotes the reaction [Lead results in increased expression of NQO1 mRNA] (PMID 18752316)
- SB 203580 inhibits the reaction [[1-methylanthracene co-treated with fluoranthene] results in increased expression of NR4A1 mRNA] (PMID 28329830)
- SB 203580 inhibits the reaction [perfluorooctane sulfonic acid results in decreased expression of OCLN protein] (PMID 23761298, 27818224)
- SB 203580 inhibits the reaction [[1-methylanthracene co-treated with fluoranthene] results in increased expression of OLR1 mRNA] (PMID 28329830)
- SB 203580 inhibits the reaction [[1-methylanthracene co-treated with fluoranthene] results in increased expression of OSGIN1 mRNA] (PMID 28329830)
- SB 203580 promotes the reaction [PARK7 gene mutant form inhibits the reaction [Lipopolysaccharides results in increased secretion of Dinoprostone]] (PMID 26691871)
- SB 203580 promotes the reaction [PARK7 gene mutant form inhibits the reaction [Lipopolysaccharides results in increased secretion of TNF protein]] (PMID 26691871)
- SB 203580 inhibits the reaction [Glucose affects the localization of PDX1 protein] (PMID 11574405)
- SB 203580 inhibits the reaction [[Glucose co-treated with sodium arsenite] affects the localization of PDX1 protein] (PMID 11574405)
- SB 203580 inhibits the reaction [[1-methylanthracene co-treated with fluoranthene] results in increased expression of PHLDA1 mRNA] (PMID 28329830)
- SB 203580 inhibits the reaction [[1-methylanthracene co-treated with fluoranthene] results in increased expression of PLAUR mRNA] (PMID 28329830)
- SB 203580 inhibits the reaction [Cadmium Chloride affects the localization of PRAM1 protein] (PMID 12508112)
- SB 203580 inhibits the reaction [sodium arsenate results in increased expression of PRDX1 protein] (PMID 11796722)
- SB 203580 inhibits the reaction [Tetradecanoylphorbol Acetate results in decreased cleavage of PROCR protein] (PMID 24632454)
- SB 203580 inhibits the reaction [2-chloroethyl ethyl sulfide results in increased expression of PTGDS mRNA] (PMID 20382172)
- SB 203580 inhibits the reaction [2-chloroethyl ethyl sulfide results in increased expression of PTGES2 mRNA] (PMID 20382172)
- SB 203580 inhibits the reaction [1-bromopropane results in increased expression of PTGS2 protein] (PMID 22353212)
- SB 203580 inhibits the reaction [[1-methylanthracene co-treated with fluoranthene] results in increased expression of PTGS2 mRNA] (PMID 28329830)
- SB 203580 inhibits the reaction [2-chloroethyl ethyl sulfide results in increased expression of PTGS2 mRNA] (PMID 20382172)
- SB 203580 inhibits the reaction [Cadmium Chloride results in increased expression of PTGS2 mRNA] (PMID 16777358)
- SB 203580 inhibits the reaction [[Cadmium Chloride results in increased expression of PTGS2 mRNA] which results in increased abundance of Dinoprostone] (PMID 16777358)
- SB 203580 inhibits the reaction [Cadmium Chloride results in increased expression of PTGS2 protein] (PMID 16777358)
- SB 203580 inhibits the reaction [[Cadmium Chloride results in increased expression of PTGS2 protein] which results in increased abundance of Dinoprostone] (PMID 16777358)
- SB 203580 inhibits the reaction [Carbon Tetrachloride results in increased expression of PTGS2 protein] (PMID 26218279)
- SB 203580 inhibits the reaction [deoxynivalenol results in increased expression of PTGS2 mRNA] (PMID 12377986)
- SB 203580 inhibits the reaction [deoxynivalenol results in increased expression of PTGS2 protein] (PMID 12377986)
- SB 203580 inhibits the reaction [deoxynivalenol results in increased stability of PTGS2 mRNA] (PMID 12377986)
- SB 203580 inhibits the reaction [lipopolysaccharide, Escherichia coli O111 B4 results in increased expression of PTGS2 mRNA] (PMID 23690655)
- SB 203580 inhibits the reaction [Lipopolysaccharides results in increased expression of PTGS2 mRNA] (PMID 23268108, 23727179, 26691871)
- SB 203580 inhibits the reaction [Lipopolysaccharides results in increased expression of PTGS2 protein] (PMID 16765938, 23727179, 23735482)
- SB 203580 inhibits the reaction [lipoteichoic acid results in increased expression of PTGS2 protein] (PMID 23500011)
- SB 203580 inhibits the reaction [Nickel results in increased expression of PTGS2 mRNA] (PMID 19839048)
- SB 203580 inhibits the reaction [nonylphenol results in increased expression of PTGS2 protein] (PMID 20954072)
- SB 203580 inhibits the reaction [o,p'-DDT results in increased expression of PTGS2 mRNA] (PMID 18840457)
- SB 203580 inhibits the reaction [o,p'-DDT results in increased expression of PTGS2 protein] (PMID 18840457)
- SB 203580 inhibits the reaction [[1-methylanthracene co-treated with fluoranthene] results in increased expression of PTX3 mRNA] (PMID 28329830)
- SB 203580 inhibits the reaction [endotoxin, Escherichia coli results in increased activity of RELA protein] (PMID 23755222)
- SB 203580 inhibits the reaction [icariin results in increased expression of and affects the localization of RELA protein] (PMID 18423597)
- SB 203580 inhibits the reaction [Sodium Glutamate results in increased expression of REST mRNA] (PMID 16782274)
- SB 203580 inhibits the reaction [octylphenol results in increased expression of RETN protein] (PMID 18417718)
- SB 203580 inhibits the reaction [[1-methylanthracene co-treated with fluoranthene] results in increased expression of RND3 mRNA] (PMID 28329830)
- SB 203580 promotes the reaction [Tetradecanoylphorbol Acetate results in increased phosphorylation of and results in increased activity of RPS6KB1 protein] (PMID 10993886)
- Sodium Salicylate inhibits the reaction [SB 203580 promotes the reaction [Tetradecanoylphorbol Acetate results in increased phosphorylation of and results in increased activity of RPS6KB1 protein]] (PMID 10993886)
- SB 203580 inhibits the reaction [[1-methylanthracene co-treated with fluoranthene] results in increased expression of SERPINB2 mRNA] (PMID 28329830)
- SB 203580 inhibits the reaction [cupric oxide results in increased expression of SERPINE1 mRNA] (PMID 20171267)
- SB 203580 inhibits the reaction [icariin promotes the reaction [[Oxygen deficiency co-treated with Glucose deficiency] results in increased expression of SIRT1 mRNA]] (PMID 19303870)
- SB 203580 inhibits the reaction [icariin promotes the reaction [[Oxygen deficiency co-treated with Glucose deficiency] results in increased expression of SIRT1 protein]] (PMID 19303870)
- SB 203580 inhibits the reaction [[1-methylanthracene co-treated with fluoranthene] results in increased expression of SLC20A1 mRNA] (PMID 28329830)
- SB 203580 inhibits the reaction [Cocaine results in increased expression of SLC6A2 protein] (PMID 25724654)
- SB 203580 inhibits the reaction [[1-methylanthracene co-treated with fluoranthene] results in increased expression of SLC7A1 mRNA] (PMID 28329830)
- SB 203580 inhibits the reaction [[1-methylanthracene co-treated with fluoranthene] results in increased expression of SLC7A11 mRNA] (PMID 28329830)
- SB 203580 inhibits the reaction [[1-methylanthracene co-treated with fluoranthene] results in increased expression of SNORA23 mRNA] (PMID 28329830)
- 2-(2-amino-3-methoxyphenyl)-4H-1-benzopyran-4-one inhibits the reaction [SB 203580 promotes the reaction [sodium arsenite results in increased expression of STAR mRNA]] (PMID 15713539)
- 2-(2-amino-3-methoxyphenyl)-4H-1-benzopyran-4-one inhibits the reaction [SB 203580 results in increased expression of STAR mRNA] (PMID 15713539)
- [N-(2-(4-bromocinnamylamino)ethyl)-5-isoquinolinesulfonamide co-treated with SB 203580] inhibits the reaction [perfluorooctane sulfonic acid results in decreased expression of STAR protein] (PMID 33359577)
- SB 203580 inhibits the reaction [perfluorooctane sulfonic acid results in decreased expression of STAR protein] (PMID 33359577)
- SB 203580 promotes the reaction [8-Bromo Cyclic Adenosine Monophosphate results in increased expression of STAR mRNA] (PMID 15713539)
- SB 203580 promotes the reaction [8-Bromo Cyclic Adenosine Monophosphate results in increased expression of STAR protein] (PMID 15713539)
